yybP-ykoY regulon
Petrotoga mobilis SJ95, RegPrecise 3

Regulator family: RF00080
Regulog: yybP-ykoY - Thermotogales
Regulator type: RNA regulatory element
Size: 1 genes in 1 operons
Method: comparative genomics reconstruction; positions are relative to the first gene's start codon

Regulated operons:
Operon atcL
  Element: ATTCAAAAAAAGGGG... at -179 (score 58.5)
  atcL (Pmob_0991): Calcium-transporting ATPase (EC 3.6.3.8)
